Dephosphorylation: reactions of human microbiome metabolites

Source: MiMeDB, the Microbial Metabolites Database

Reactions (main precursor => main product)
PGP(17:0cycw7c/16:1(9Z)) => PG(17:0cycw7c/16:1(9Z)); enzyme: Phosphatidylglycerophosphatase B; found in 1 microbe, among them Escherichia coli; source PathBank
PGP(17:0cycw7c/17:0cycw7c) => PG(17:0cycw7c/17:0cycw7c); enzyme: Phosphatidylglycerophosphatase B; found in 1 microbe, among them Escherichia coli; source PathBank
PGP(16:0/12:0(3-OH)) => PG(12:0(3-OH)/16:0); enzyme: Phosphatidylglycerophosphatase B; found in 1 microbe, among them Escherichia coli; source PathBank
PGP(16:0/15:0) => PG(15:0/16:0); enzyme: Phosphatidylglycerophosphatase B; found in 1 microbe, among them Escherichia coli; source PathBank
PGP(10:0/12:0) => PG(10:0/12:0); enzyme: Phosphatidylglycerophosphatase B; found in 1 microbe, among them Escherichia coli; source PathBank
PGP(10:0/14:0) => PG(10:0/14:0); enzyme: Phosphatidylglycerophosphatase B; found in 1 microbe, among them Escherichia coli; source PathBank
PGP(16:0/18:0) => PG(18:0/16:0); enzyme: Phosphatidylglycerophosphatase B; found in 1 microbe, among them Escherichia coli; source PathBank
PGP(10:0/15:0) => PG(10:0/15:0); enzyme: Phosphatidylglycerophosphatase B; found in 1 microbe, among them Escherichia coli; source PathBank
PGP(10:0/16:0) => PG(10:0/16:0); enzyme: Phosphatidylglycerophosphatase B; found in 1 microbe, among them Escherichia coli; source PathBank
PGP(16:0/19:iso) => PG(16:0/19:iso); enzyme: Phosphatidylglycerophosphatase B; found in 1 microbe, among them Escherichia coli; source PathBank
PGP(10:0/16:1(9Z)) => PG(10:0/16:1(9Z)); enzyme: Phosphatidylglycerophosphatase B; found in 1 microbe, among them Escherichia coli; source PathBank
PGP(16:1(9Z)/10:0(3-OH)) => PG(10:0(3-OH)/16:1(9Z)); enzyme: Phosphatidylglycerophosphatase B; found in 1 microbe, among them Escherichia coli; source PathBank
PGP(10:0/18:0) => PG(10:0/18:0); enzyme: Phosphatidylglycerophosphatase B; found in 1 microbe, among them Escherichia coli; source PathBank
PGP(16:1(9Z)/12:0(3-OH)) => PG(12:0(3-OH)/16:1(9Z)); enzyme: Phosphatidylglycerophosphatase B; found in 1 microbe, among them Escherichia coli; source PathBank
PGP(10:0/18:1(9Z)) => PG(10:0/18:1(9Z)); enzyme: Phosphatidylglycerophosphatase B; found in 1 microbe, among them Escherichia coli; source PathBank
PGP(16:1(9Z)/15:0) => PG(16:1(9Z)/15:0); enzyme: Phosphatidylglycerophosphatase B; found in 1 microbe, among them Escherichia coli; source PathBank
PGP(16:1(9Z)/18:0) => PG(16:1(9Z)/18:0); enzyme: Phosphatidylglycerophosphatase B; found in 1 microbe, among them Escherichia coli; source PathBank
PGP(16:1(9Z)/19:iso) => PG(16:1(9Z)/19:iso); enzyme: Phosphatidylglycerophosphatase B; found in 1 microbe, among them Escherichia coli; source PathBank
PGP(18:0/10:0) => PG(18:0/10:0); enzyme: Phosphatidylglycerophosphatase B; found in 1 microbe, among them Escherichia coli; source PathBank
PGP(18:0/12:0) => PG(12:0/18:0); enzyme: Phosphatidylglycerophosphatase B; found in 1 microbe, among them Escherichia coli; source PathBank
PGP(10:0/19:1(9Z)) => PG(10:0/19:1(9Z)); enzyme: Phosphatidylglycerophosphatase B; found in 1 microbe, among them Escherichia coli; source PathBank
PGP(12:0/10:0) => PG(12:0/10:0); enzyme: Phosphatidylglycerophosphatase B; found in 1 microbe, among them Escherichia coli; source PathBank
PGP(18:0/14:0) => PG(14:0/18:0); enzyme: Phosphatidylglycerophosphatase B; found in 1 microbe, among them Escherichia coli; source PathBank
PGP(18:0/15:0) => PG(15:0/18:0); enzyme: Phosphatidylglycerophosphatase B; found in 1 microbe, among them Escherichia coli; source PathBank
PGP(18:0/16:0) => PG(16:0/18:0); enzyme: Phosphatidylglycerophosphatase B; found in 1 microbe, among them Escherichia coli; source PathBank
PGP(12:0/14:0) => PG(12:0/14:0); enzyme: Phosphatidylglycerophosphatase B; found in 1 microbe, among them Escherichia coli; source PathBank
PGP(12:0/15:0) => PG(12:0/15:0); enzyme: Phosphatidylglycerophosphatase B; found in 1 microbe, among them Escherichia coli; source PathBank
PGP(18:0/16:1(9Z)) => PG(18:0/16:1(9Z)); enzyme: Phosphatidylglycerophosphatase B; found in 1 microbe, among them Escherichia coli; source PathBank
PGP(12:0/16:0) => PG(12:0/16:0); enzyme: Phosphatidylglycerophosphatase B; found in 1 microbe, among them Escherichia coli; source PathBank
PGP(12:0/16:1(9Z)) => PG(16:1(9Z)/12:0); enzyme: Phosphatidylglycerophosphatase B; found in 1 microbe, among them Escherichia coli; source PathBank
PGP(18:0/18:1(9Z)) => PG(18:1(9Z)/18:0); enzyme: Phosphatidylglycerophosphatase B; found in 1 microbe, among them Escherichia coli; source PathBank
PGP(12:0/18:0) => PG(12:0/18:0); enzyme: Phosphatidylglycerophosphatase B; found in 1 microbe, among them Escherichia coli; source PathBank
PGP(18:0/19:1(9Z)) => PG(19:1(9Z)/18:0); enzyme: Phosphatidylglycerophosphatase B; found in 1 microbe, among them Escherichia coli; source PathBank
PGP(12:0/18:1(9Z)) => PG(12:0/18:1(9Z)); enzyme: Phosphatidylglycerophosphatase B; found in 1 microbe, among them Escherichia coli; source PathBank
PGP(12:0/19:1(9Z)) => PG(12:0/19:1(9Z)); enzyme: Phosphatidylglycerophosphatase B; found in 1 microbe, among them Escherichia coli; source PathBank
PGP(18:1(9Z)/10:0(3-OH)) => PG(10:0(3-OH)/18:1(9Z)); enzyme: Phosphatidylglycerophosphatase B; found in 1 microbe, among them Escherichia coli; source PathBank
PGP(18:1(9Z)/15:0) => PG(15:0/18:1(9Z)); enzyme: Phosphatidylglycerophosphatase B; found in 1 microbe, among them Escherichia coli; source PathBank
PGP(18:1(9Z)/19:1(9Z)) => PG(19:1(9Z)/18:1(9Z)); enzyme: Phosphatidylglycerophosphatase B; found in 1 microbe, among them Escherichia coli; source PathBank
PGP(19:1(9Z)/14:0) => PG(14:0/19:1(9Z)); enzyme: Phosphatidylglycerophosphatase B; found in 1 microbe, among them Escherichia coli; source PathBank
PGP(19:1(9Z)/16:0) => PG(16:0/19:1(9Z)); enzyme: Phosphatidylglycerophosphatase B; found in 1 microbe, among them Escherichia coli; source PathBank
PGP(19:1(9Z)/18:0) => PG(18:0/19:1(9Z)); enzyme: Phosphatidylglycerophosphatase B; found in 1 microbe, among them Escherichia coli; source PathBank
PGP(19:1(9Z)/19:1(9Z)) => PG(19:1(9Z)/19:1(9Z)); enzyme: Phosphatidylglycerophosphatase B; found in 1 microbe, among them Escherichia coli; source PathBank
PGP(14:0/10:0) => PG(14:0/10:0); enzyme: Phosphatidylglycerophosphatase B; found in 1 microbe, among them Escherichia coli; source PathBank
PGP(14:0/12:0) => PG(14:0/12:0); enzyme: Phosphatidylglycerophosphatase B; found in 1 microbe, among them Escherichia coli; source PathBank
PGP(14:0/15:0) => PG(14:0/15:0); enzyme: Phosphatidylglycerophosphatase B; found in 1 microbe, among them Escherichia coli; source PathBank
PGP(14:0/18:0) => PG(14:0/18:0); enzyme: Phosphatidylglycerophosphatase B; found in 1 microbe, among them Escherichia coli; source PathBank
PGP(14:0/19:1(9Z)) => PG(14:0/19:1(9Z)); enzyme: Phosphatidylglycerophosphatase B; found in 1 microbe, among them Escherichia coli; source PathBank
PGP(15:0/10:0) => PG(15:0/10:0); enzyme: Phosphatidylglycerophosphatase B; found in 1 microbe, among them Escherichia coli; source PathBank
PGP(15:0/12:0) => PG(15:0/12:0); enzyme: Phosphatidylglycerophosphatase B; found in 1 microbe, among them Escherichia coli; source PathBank
PGP(15:0/14:0) => PG(15:0/14:0); enzyme: Phosphatidylglycerophosphatase B; found in 1 microbe, among them Escherichia coli; source PathBank
PGP(15:0/15:0) => PG(15:0/15:0); enzyme: Phosphatidylglycerophosphatase B; found in 1 microbe, among them Escherichia coli; source PathBank
PGP(15:0/16:0) => PG(15:0/16:0); enzyme: Phosphatidylglycerophosphatase B; found in 1 microbe, among them Escherichia coli; source PathBank
PGP(15:0/16:1(9Z)) => PG(16:1(9Z)/15:0); enzyme: Phosphatidylglycerophosphatase B; found in 1 microbe, among them Escherichia coli; source PathBank
PGP(15:0/18:0) => PG(15:0/18:0); enzyme: Phosphatidylglycerophosphatase B; found in 1 microbe, among them Escherichia coli; source PathBank
PGP(15:0/18:1(9Z)) => PG(15:0/18:1(9Z)); enzyme: Phosphatidylglycerophosphatase B; found in 1 microbe, among them Escherichia coli; source PathBank
PGP(15:0/19:1(9Z)) => PG(15:0/19:1(9Z)); enzyme: Phosphatidylglycerophosphatase B; found in 1 microbe, among them Escherichia coli; source PathBank
PGP(16:0/10:0) => PG(16:0/10:0); enzyme: Phosphatidylglycerophosphatase B; found in 1 microbe, among them Escherichia coli; source PathBank
PGP(10:0(3-OH)/10:0) => PG(10:0/10:0(3-OH)); enzyme: Phosphatidylglycerophosphatase B; found in 1 microbe, among them Escherichia coli; source PathBank
PGP(10:0(3-OH)/12:0(3-OH)) => PG(12:0(3-OH)/10:0(3-OH)); enzyme: Phosphatidylglycerophosphatase B; found in 1 microbe, among them Escherichia coli; source PathBank
PGP(10:0(3-OH)/12:0) => PG(12:0/10:0(3-OH)); enzyme: Phosphatidylglycerophosphatase B; found in 1 microbe, among them Escherichia coli; source PathBank
PGP(10:0(3-OH)/15:0cyclo) => PG(10:0(3-OH)/15:0cyclo); enzyme: Phosphatidylglycerophosphatase B; found in 1 microbe, among them Escherichia coli; source PathBank
PGP(10:0(3-OH)/16:1(9Z)) => PG(16:1(9Z)/10:0(3-OH)); enzyme: Phosphatidylglycerophosphatase B; found in 1 microbe, among them Escherichia coli; source PathBank
PGP(10:0(3-OH)/16:0) => PG(16:0/10:0(3-OH)); enzyme: Phosphatidylglycerophosphatase B; found in 1 microbe, among them Escherichia coli; source PathBank
PGP(10:0(3-OH)/17:0cycw7c) => PG(10:0(3-OH)/17:0cycw7c); enzyme: Phosphatidylglycerophosphatase B; found in 1 microbe, among them Escherichia coli; source PathBank
PGP(10:0(3-OH)/19:0cycw7) => PG(10:0(3-OH)/19:0cycv8c); enzyme: Phosphatidylglycerophosphatase B; found in 1 microbe, among them Escherichia coli; source PathBank
PGP(10:0(3-OH)/19:iso) => PG(10:0(3-OH)/19:iso); enzyme: Phosphatidylglycerophosphatase B; found in 1 microbe, among them Escherichia coli; source PathBank
PGP(10:0/10:0(3-OH)) => PG(10:0(3-OH)/10:0); enzyme: Phosphatidylglycerophosphatase B; found in 1 microbe, among them Escherichia coli; source PathBank
PGP(10:0/12:0(3-OH)) => PG(12:0(3-OH)/10:0); enzyme: Phosphatidylglycerophosphatase B; found in 1 microbe, among them Escherichia coli; source PathBank
PGP(12:0(3-OH)/10:0(3-OH)) => PG(10:0(3-OH)/12:0(3-OH)); enzyme: Phosphatidylglycerophosphatase B; found in 1 microbe, among them Escherichia coli; source PathBank
PGP(12:0(3-OH)/10:0) => PG(10:0/12:0(3-OH)); enzyme: Phosphatidylglycerophosphatase B; found in 1 microbe, among them Escherichia coli; source PathBank
PGP(12:0(3-OH)/14:0(3-OH)) => PG(14:0(3-OH)/12:0(3-OH)); enzyme: Phosphatidylglycerophosphatase B; found in 1 microbe, among them Escherichia coli; source PathBank
PGP(12:0(3-OH)/14:0) => PG(14:0/12:0(3-OH)); enzyme: Phosphatidylglycerophosphatase B; found in 1 microbe, among them Escherichia coli; source PathBank
PGP(12:0(3-OH)/15:0) => PG(15:0/12:0(3-OH)); enzyme: Phosphatidylglycerophosphatase B; found in 1 microbe, among them Escherichia coli; source PathBank
Water => PG(12:0(3-OH)/15:0cyclo); enzyme: Phosphatidylglycerophosphatase B; found in 1 microbe, among them Escherichia coli; source PathBank
PGP(12:0(3-OH)/17:0cycw7c) => PG(12:0(3-OH)/17:0cycw7c); enzyme: Phosphatidylglycerophosphatase B; found in 1 microbe, among them Escherichia coli; source PathBank
PGP(12:0(3-OH)/18:1(9Z)) => PG(18:1(9Z)/12:0(3-OH)); enzyme: Phosphatidylglycerophosphatase B; found in 1 microbe, among them Escherichia coli; source PathBank
PGP(12:0(3-OH)/19:0cycw7) => PG(12:0(3-OH)/19:0cycv8c); enzyme: Phosphatidylglycerophosphatase B; found in 1 microbe, among them Escherichia coli; source PathBank
PGP(12:0(3-OH)/19:iso) => PG(12:0(3-OH)/19:iso); enzyme: Phosphatidylglycerophosphatase B; found in 1 microbe, among them Escherichia coli; source PathBank
PGP(12:0/10:0(3-OH)) => PG(10:0(3-OH)/12:0); enzyme: Phosphatidylglycerophosphatase B; found in 1 microbe, among them Escherichia coli; source PathBank
PGP(12:0/14:0(3-OH)) => PG(14:0(3-OH)/12:0); enzyme: Phosphatidylglycerophosphatase B; found in 1 microbe, among them Escherichia coli; source PathBank